Reaction: NADH (MNXM10) + H(+) (MNXM1) + keto-D-fructose 6-phosphate (MNXM89629) = D-sorbitol 6-phosphate (MNXM1104463) + NAD(+) (MNXM8)
Mass and charge balanced.
Compounds:
- NADH (MNXM10; chebi:57945), C21H27N7O14P2, charge -2, SMILES NC(=O)C1=CN([C@@H]2O[C@H](COP(=O)([O-])OP(=O)([O-])OC[C@H]3O[C@@H](N4C=NC5=C4N=CN=C5N)[C@H](O)[C@@H]3O)[C@@H](O)[C@H]2O)C=CC1
- H(+) (MNXM1; mnx:PROTON), H, charge 1, SMILES [H+]
- keto-D-fructose 6-phosphate (MNXM89629; chebi:57579), C6H11O9P, charge -2, SMILES O=C(CO)[C@@H](O)[C@H](O)[C@H](O)COP(=O)([O-])[O-]
- D-sorbitol 6-phosphate (MNXM1104463; chebi:60084), C6H13O9P, charge -2, SMILES O=P([O-])([O-])OC[C@@H](O)[C@@H](O)[C@H](O)[C@@H](O)CO
- NAD(+) (MNXM8; chebi:57540), C21H26N7O14P2, charge -1, SMILES NC(=O)C1=CC=C[N+]([C@@H]2O[C@H](COP(=O)([O-])OP(=O)([O-])OC[C@H]3O[C@@H](N4C=NC5=C4N=CN=C5N)[C@H](O)[C@@H]3O)[C@@H](O)[C@H]2O)=C1

The same reaction in each source database:
- MetaCyc: D-sorbitol 6-phosphate + NAD+ <=> keto-D-fructose 6-phosphate + NADH + H+

Names: sorbitol-6-phosphate 2-dehydrogenase
EC numbers: 1.1.1.140 (sorbitol-6-phosphate 2-dehydrogenase)
Source identifiers: MetaCyc SORB6PDEHYDROG-RXN
MetaNetX MNXR123881
